2-keto-3-deoxygluconate (cpd00176) in ModelSEED biochemistry

formula C6H9O6, charge -1, mass 177.0; SMILES O=C([O-])C(=O)C[C@H](O)[C@H](O)CO; InChIKey WPAMZTWLKIDIOP-WVZVXSGGSA-M

Synonyms: 2-Dehydro-3-deoxy-D-gluconate; 2-Keto-3-deoxy-D-gluconate; 2-dehydro-3-deoxy-D-gluconate; 2-dehydro-3-deoxy-D-gluconate anion; 2-dehydro-3-deoxy-D-gluconate(1-); 2-keto-3-deoxy-D-gluconate; 2-keto-3-deoxy-D-gluconic acid; 3-deoxy-2-oxo-D-gluconate

KEGG C00204; MetaCyc 2-DEHYDRO-3-DEOXY-D-GLUCONATE; ChEBI 57990; BiGG 2ddglcn

Formed in:
- GLCN => H2O + 2-keto-3-deoxygluconate (rxn01121, EC 4.2.1.140, 4.2.1.39)
- D-Altronate => H2O + 2-keto-3-deoxygluconate (rxn01122, EC 4.2.1.7)
- Glucosaminate => NH3 + 2-keto-3-deoxygluconate (rxn01126, EC 4.3.1.9)
- D-Mannonate => H2O + 2-keto-3-deoxygluconate (rxn03885, EC 4.2.1.8)
- H+ [outside] + 2-keto-3-deoxygluconate [outside] <=> H+ [inside] + 2-keto-3-deoxygluconate [inside] (rxn05681)
- 2-keto-3-deoxygluconate [inside] <=> 2-keto-3-deoxygluconate [outside] (rxn08320)
- NADH + 2,5-diketo-3-deoxygluconate <=> NAD + 2-keto-3-deoxygluconate (rxn11029)
- H+ + 5-keto-4-deoxyuronate + NADH-P-OR-NOP <=> 2-keto-3-deoxygluconate + NAD-P-OR-NOP (rxn23338)
- NADPH + H+ + 5-keto-4-deoxyuronate <=> NADP + 2-keto-3-deoxygluconate (rxn37174)
- NADH + H+ + 5-keto-4-deoxyuronate <=> NAD + 2-keto-3-deoxygluconate (rxn37175)
- H2O + NAD + 3-deoxyglucosone <=> NADH + 2 H+ + 2-keto-3-deoxygluconate (rxn56271)
Consumed in:
- ATP + 2-keto-3-deoxygluconate <=> ADP + H+ + 2-Keto-3-deoxy-6-phosphogluconate (rxn01123, EC 2.7.1.178, 2.7.1.45)
- NAD + 2-keto-3-deoxygluconate <=> NADH + H+ + 2,5-Diketo-3-deoxy-D-gluconate (rxn01124, EC 1.1.1.125, 1.1.1.127)
- NADP + 2-keto-3-deoxygluconate <=> NADPH + H+ + (4S,5S)-4,5-Dihydroxy-2,6-dioxohexanoate (rxn01125, EC 1.1.1.126)
- ATP + 2-keto-3-deoxygluconate <=> ADP + H+ + 2-Dehydro-3-deoxy-D-galactonate 6-phosphate (rxn15220, EC 2.7.1.45)
- 2-keto-3-deoxygluconate <=> Pyruvate + D-Glyceraldehyde (rxn15750, EC 4.1.2.-, 4.1.2.51)
- NH3 + 2-keto-3-deoxygluconate => H2O + (4S,5R)-4,5,6-trihydroxy-2-iminohexanoate (rxn42953)